Kinetic measurements of one enzymatic reaction
Amycolatopsis sp.: Acting on amino acids and derivatives (EC 5.1.1).
  forward direction; pH 8, 25 °C; kcat/Km(N-Acetyl-(S)-methionine) 590 M^-1 s^-1, concentration(N-Acetyl-(S)-methionine) 0.00025 to 0.1 M, kcat 6.4 s^-1, Km(N-Acetyl-(S)-methionine) 0.011 M
  reverse direction; pH 8, 25 °C; kcat/Km(N-Acetyl-(R)-methionine) 490 M^-1 s^-1, concentration(N-Acetyl-(R)-methionine) 0.00025 to 0.1 M, Km(N-Acetyl-(R)-methionine) 0.0098 M, kcat 4.8 s^-1
Also curated for: Amycolatopsis sp. EC 5.1.1 Acting on amino acids and derivatives (PMID 14705949).

Reaction: N-Acetyl-(S)-methionine <-> N-Acetyl-(R)-methionine (SABIO-RK)
MetaNetX Reaction: MNXR129375